hsa-miR-331-5p
Homo sapiens, miRTarBase

Content: experimentally tested microRNA to target interactions; genes are those of the organism named

Weak evidence from CLASH, PMID 23622248 (3):
- PKIG (cAMP-dependent protein kinase inhibitor gamma)
- SAFB (scaffold attachment factor B)
- CCDC6 (coiled-coil domain containing 6)

Weak evidence from HITS-CLIP, PMID 19536157 (1):
- RLN1 (relaxin 1)

Weak evidence from HITS-CLIP, PMID 23313552 (3):
- GID4 (GID complex subunit 4 homolog)
- IPO9 (importin 9)
- BRWD1 (bromodomain and WD repeat domain containing 1)

Weak evidence from HITS-CLIP, PMID 23824327 (5):
CAPRIN1, PELO, PIGM, REL, SYNPO2L

Weak evidence from PAR-CLIP, PMID 20371350 (5):
SLC35G1, CENPQ, TNRC6C, ZNF268, RHOA

Weak evidence from PAR-CLIP, PMID 21572407 (10):
PGM3, JMY, FAM135A, AHI1, KCNJ2, ERRFI1, HOXC8, TRIB1, MED10, SNX10

Weak evidence from PAR-CLIP, PMID 22012620 (6):
- CELF1 (CUGBP Elav-like family member 1)
- DDAH1 (dimethylarginine dimethylaminohydrolase 1)
- MYCN (MYCN proto-oncogene, bHLH transcription factor)
- SOD2 (superoxide dismutase 2)
- SULT1B1 (sulfotransferase family 1B member 1)
- WLS (Wnt ligand secretion mediator)

Weak evidence from PAR-CLIP, PMID 22100165 (1):
LIFR

Weak evidence from PAR-CLIP, PMID 22291592 (1):
- IRF4 (interferon regulatory factor 4)

Weak evidence from PAR-CLIP, PMID 23446348 (8):
PPP1R1A, C1orf220, PHF8, NAP1L1, ELF4, DVL3, ZNF566, POLR3A

Weak evidence from PAR-CLIP, PMID 23592263 (11):
AGPAT5 AP4E1 APEX1 BTBD3 G2E3 GADD45A MDM4 POLD3 RAB31 TMED5 TSPAN6

Weak evidence from PAR-CLIP, PMID 24398324 (4):
E2F6, GATA6, MBD2, SPTSSA

Weak evidence from PAR-CLIP, PMID 26701625 (2):
RPAP1 SH2D5

Weak evidence from PAR-CLIP, PMID 27292025 (3):
IPO7, H2BC12, IL6R
